A lipid-related gene of Rattus norvegicus (LIPID MAPS Proteome Database).

Similarity: Belongs to the short-chain dehydrogenases/reductases (SDR) family
KEGG pathways: Metabolic pathways; Retinol metabolism
Reactome pathways: Disease; Diseases associated with visual transduction; Signal Transduction; The canonical retinoid cycle in rods (twilight vision); Visual phototransduction
GO function: retinol dehydrogenase activity (IEA)
GO process: retinol metabolic process (IEA)
GO component: intracellular (IEA)
Domains: Glucose/ribitol dehydrogenase; NAD(P)-binding domain; Short-chain dehydrogenase/reductase SDR

Together, these records describe Rdh12, retinol dehydrogenase 12 (all-trans/9-cis/11-cis) (Rattus norvegicus).